MNXR158155: Transport of Hexadecanediocacid by FATP

Reaction: hexadecanedioate (MNXM11807) [side 1] + H(+) (MNXM1) [side 2] + ADP (MNXM40333) [side 2] + phosphate (MNXM9) [side 2] = hexadecanedioate (MNXM11807) [side 2] + ATP (MNXM3) [side 2] + H2O (WATER) [side 2]
Mass and charge balanced. Transport between compartments.

The same reaction in each source database:
- BiGG HEXDIACATP (Transport of Hexadecanediocacid by FATP): ADP C10H12N5O10P2 [cytosol] + H+ [cytosol] + Phosphate [cytosol] + Hexadecanediocacid [extracellular] = ATP C10H12N5O13P3 [cytosol] + H2O H2O [cytosol] + Hexadecanediocacid [cytosol]
- VMH HEXDIACATP: Water [cytosol] + ATP [cytosol] + hexadecanediocacid [cytosol] => h [cytosol] + ADP [cytosol] + hydrogenphosphate [cytosol] + hexadecanediocacid [extracellular]
